Organism: Saccharomyces cerevisiae S288C
Source: CYC2008 curated catalogue

Subunits:
- FET3
- FTR1

Method: Biochemical Activity
References: PMID 8599111

Complex: Permease-Oxidase Complex